# 2,3-bisphosphoglycerate-dependent phosphoglycerate mutase (gene GPMA, UniProt Q5PG75, HMDBP13180); also called BPG-dependent PGAM, PGAM, Phosphoglyceromutase, dPGM

Organism: Salmonella enterica subsp. enterica serovar Paratyphi A str. ATCC 9150
EC: 5.4.2.11
Specific function: Catalyzes the interconversion of 2-phosphoglycerate and 3-phosphoglycerate.
Domains: PGAM (PF00300)

## Pathways
Biosynthesis of amino acids (map01230); Biosynthesis of secondary metabolites (map01110); Carbon metabolism (map01200); Glycine, serine and threonine metabolism (map00260); glycolysis; Glycolysis / Gluconeogenesis (map00010); Methane metabolism (map00680); Microbial metabolism in diverse environments (map01120)

## Gene Ontology
Biological process: gluconeogenesis; glycolysis
Molecular function: 2,3-bisphosphoglycerate-dependent phosphoglycerate mutase activity

## References
PMID 15531882